2-Methylhistamine
KEGG compound C17928

Properties:
- Formula: C6H11N3
- Exact mass: 125.0953
- Mol weight: 125.1716

Cross-references:
- CAS: 34392-54-6
- PubChem: 96024149
- ChEBI: 74761
- NIKKAJI: J100.535I
